IscR regulon
Shewanella woodyi ATCC 51908, RegPrecise 3

Biological process: Iron-sulfur cluster biogenesis
Effector: Iron-sulfur cluster redox state
Regulator family: Rrf2
Regulator locus tag: Swoo_1775
Regulog: IscR - Shewanellaceae
Regulator type: Transcription factor
Regulation mode: repressor
Size: 10 genes in 4 operons
Method: comparative genomics reconstruction; positions are relative to the first gene's start codon

Regulated operons:
Operon erpA
  Site: ATACTTGAACAAAATGGTCAGGTAT at -64 (score 5.8)
  erpA (Swoo_1203): ErpA, essential respiratory protein A / probable iron binding protein from the HesB_IscA_SufA family
Operon nfuA
  Site: AATCCATACTAAAACACTCAAGTTT at -46 (score 4.4)
  nfuA (Swoo_0159): NfuA Fe-S protein maturation
Operon dnrN
  Site: TTACCCTAGTGTTTTAGTCGGGAAT at -97 (score 5.4)
  dnrN (Swoo_0492): Nitric oxide-dependent regulator DnrN or NorA
Operon iscR-iscS-iscU-iscA-hscB-hscA-fdx
  Sites: TTTCGTGAGTATTATGGTAAAGATT at -215 (score 4.1); ATACTTGACTAAACTACTAGGTTTA at -90 (score 5.1); ATACTTGACTAAAACACTCAGGTAT at -65 (score 6.4)
  iscR (Swoo_1775): Iron-sulfur cluster regulator IscR
  iscS (Swoo_1776): Cysteine desulfurase (EC 2.8.1.7), IscS subfamily
  iscU (Swoo_1777): Iron-sulfur cluster assembly scaffold protein IscU
  iscA (Swoo_1778): Iron binding protein IscA for iron-sulfur cluster assembly
  hscB (Swoo_1779): Chaperone protein HscB
  hscA (Swoo_1780): Chaperone protein HscA
  fdx (Swoo_1781): ferredoxin, 2Fe-2S type, ISC system
